# PARP1 inhibitor (S)-G9
Type: synthetic organic

Targets:
- poly(ADP-ribose) polymerase 1 [PARP1] (inhibitor, inhibition; pIC50 9.7; human)
- poly(ADP-ribose) polymerase 2 [PARP2] (inhibitor, inhibition; pIC50 7.6; human)